Ortholog: nascent polypeptide-associated complex subunit beta
KEGG ortholog K01527
Symbol: EGD1, BTF3

Pathways:
- Apoptosis - fly (map04214)

Genes in model organisms:
- Homo sapiens (human): BTF3, BTF3L4
- Mus musculus (house mouse): Btf3, Btf3l4
- Drosophila melanogaster (fruit fly): betaNACtes1, betaNACtes2, bic
- Caenorhabditis elegans (nematode): icd-1
- Saccharomyces cerevisiae (budding yeast): BTT1, EGD1
- Arabidopsis thaliana (thale cress): BTF3, AT1G73230
- Rattus norvegicus (rat): 102547663, Btf3l8, Btf3, Btf3l5, Btf3l7, Btf3l4, Btf3l6, Btf3l9
- Danio rerio (zebrafish): btf3l4, btf3
- Schizosaccharomyces pombe (fission yeast): btf3

References:
- Funfschilling U and Rospert S. Nascent polypeptide-associated complex stimulates protein import into yeast mitochondria. Mol Biol Cell 10:3289-99 (1999) PMID:10512867
